Organism: Rickettsia peacockii (strain Rustic)

Sub-pathway: (S)-tetrahydrodipicolinate from L-aspartate
Step 3 of 4: 4-hydroxy-tetrahydrodipicolinate synthase, gene dapA (RPR_05545), UniProt C4K288, EC 4.3.3.7
  L-aspartate 4-semialdehyde + pyruvate = (2S,4S)-4-hydroxy-2,3,4,5-tetrahydrodipicolinate + H2O + H(+) [RHEA:34171]
  Location: Cytoplasm
  Evidence for the pathway: by sequence model
Step 4 of 4: 4-hydroxy-tetrahydrodipicolinate reductase, gene dapB (RPR_01275), UniProt C4K0R8, EC 1.17.1.8
  (S)-2,3,4,5-tetrahydrodipicolinate + NAD(+) + H2O = (2S,4S)-4-hydroxy-2,3,4,5-tetrahydrodipicolinate + NADH + H(+) [RHEA:35323]
  (S)-2,3,4,5-tetrahydrodipicolinate + NADP(+) + H2O = (2S,4S)-4-hydroxy-2,3,4,5-tetrahydrodipicolinate + NADPH + H(+) [RHEA:35331]
  Location: Cytoplasm
  Evidence for the pathway: by sequence model

Sub-pathway: LL-2,6-diaminopimelate from (S)-tetrahydrodipicolinate (succinylase route)
Step 3 of 3: Succinyl-diaminopimelate desuccinylase, gene dapE (RPR_07630), UniProt C4K2X8, EC 3.5.1.18
  N-succinyl-(2S,6S)-2,6-diaminopimelate + H2O = (2S,6S)-2,6-diaminopimelate + succinate [RHEA:22608]
  Cofactors: Zn(2+), Co(2+)
  Evidence for the pathway: by sequence model

Sub-pathway: DL-2,6-diaminopimelate from LL-2,6-diaminopimelate
Step 1 of 1: Diaminopimelate epimerase, gene dapF (RPR_05640), UniProt C4K2A3, EC 5.1.1.7
  (2S,6S)-2,6-diaminopimelate = meso-2,6-diaminopimelate [RHEA:15393]
  Location: Cytoplasm
  Function: Catalyzes the stereoinversion of LL-2,6-diaminopimelate (L,L-DAP) to meso-diaminopimelate (meso-DAP), a precursor of L-lysine and an essential component of the bacterial peptidoglycan.
  Evidence for the pathway: by sequence model

Pathway: L-lysine biosynthesis via DAP pathway (amino-acid biosynthesis) in Rickettsia peacockii (strain Rustic).
